Reaction: acetyl-CoA (MNXM1104266) + ardeemin (MNXM148084) = 5-N-acetylardeemin (MNXM148674) + CoA (MNXM727276)
Mass and charge balanced.

The same reaction in each source database:
- MetaCyc: ardeemin + acetyl-CoA => 5-N-acetylardeemin + coenzyme A
- ModelSEED: Acetyl-CoA + ardeemin = CoA + 5-N-acetylardeemin

Names: ardeemin acetyltransferase
EC numbers: 2.3.1
Source identifiers: MetaCyc RXN-15765, ModelSEED rxn45666
MetaNetX MNXR119599
